Reaction: S-adenosyl-L-homocysteine (MNXM1102167) + 5-methoxyindole-3-acetic acid (MNXM38195) = S-adenosyl-L-methionine (MNXM1363767) + (5-hydroxyindol-3-yl)acetate (MNXM732179)
Mass and charge balanced.
Compounds:
- S-adenosyl-L-homocysteine (MNXM1102167; chebi:57856), C14H20N6O5S, charge 0, SMILES NC1=NC=NC2=C1N=CN2[C@@H]1O[C@H](CSCC[C@H]([NH3+])C(=O)[O-])[C@@H](O)[C@H]1O
- 5-methoxyindole-3-acetic acid (MNXM38195; chebi:28281), C11H11NO3, charge 0, SMILES COC1=CC2=C(C=C1)NC=C2CC(=O)O
- S-adenosyl-L-methionine (MNXM1363767; chebi:59789), C15H23N6O5S, charge 1, SMILES C[S+](CC[C@H]([NH3+])C(=O)[O-])C[C@H]1O[C@@H](N2C=NC3=C2N=CN=C3N)[C@H](O)[C@@H]1O
- (5-hydroxyindol-3-yl)acetate (MNXM732179; chebi:62622), C10H8NO3, charge -1, SMILES O=C([O-])CC1=CNC2=C1C=C(O)C=C2

The same reaction in each source database:
- BiGG: S-Adenosyl-L-homocysteine + H+ + 5-Methoxyindoleacetate = S-Adenosyl-L-methionine + 5-Hydroxyindoleacetate
- KEGG: S-Adenosyl-L-methionine + 5-Hydroxyindoleacetate <=> S-Adenosyl-L-homocysteine + 5-Methoxyindoleacetate
- ModelSEED: S-Adenosyl-L-methionine + 5-Hydroxyindoleacetate = S-Adenosyl-homocysteine + H+ + 5-Methoxyindoleacetate
- VMH: S-Adenosyl-L-methionine + 5-Hydroxyindoleacetate => h + S-Adenosyl-L-homocysteine + 5-Methoxyindoleacetate

Names: S-Adenosyl-L-methionine:N-acetylserotonin O-methyltransferase; S-adenosyl-L-methionine:N-acetylserotonin O-methyltransferase; R04905; acetylserotonin O-methyltransferase
EC numbers: 2.1.1.4 (acetylserotonin O-methyltransferase)
Source identifiers: BiGG ACSOMT, KEGG R04905, ModelSEED rxn03356, VMH ACSOMT
MetaNetX MNXR149023
